Ortholog: amidotransferase
KEGG ortholog K14244
Symbol: oxyD
EC: 6.3.5.-

Reactions catalysed:
  ATP + Malonyl-CoA + L-Glutamine + H2O <=> AMP + Diphosphate + Malonamoyl-CoA + L-Glutamate (R09195)
  ATP + Malonyl-[acyl-carrier protein] + L-Glutamine + H2O <=> AMP + Diphosphate + Malonamoyl-[acyl-carrier protein] + L-Glutamate (R11515)

Pathways:
  Tetracycline biosynthesis (map00253)
  Biosynthesis of secondary metabolites (map01110)

Functional classification:
  KEGG Orthology (KO) > Brite Hierarchies > Protein families: metabolism > Polyketide biosynthesis proteins
  Polyketide biosynthesis proteins > Polyketide tailoring proteins > Others

References:
  Zhang W et al. Engineered biosynthesis of a novel amidated polyketide, using the malonamyl-specific initiation module from the oxytetracycline polyketide synthase. Appl Environ Microbiol 72:2573-80 (2006) doi:10.1128/AEM.72.4.2573-2580.2006
  Pickens LB and Tang Y. Oxytetracycline biosynthesis. J Biol Chem 285:27509-15 (2010) doi:10.1074/jbc.R110.130419
